4-(5-benzo(1,3)dioxol-5-yl-4-pyridin-2-yl-1H-imidazol-2-yl)benzamide (part 12 of 119)
Homo sapiens, Comparative Toxicogenomics Database, MeSH C459179

- [NOG protein co-treated with Phenylmercuric Acetate co-treated with dorsomorphin co-treated with 4-(5-benzo(1,3)dioxol-5-yl-4-pyridin-2-yl-1H-imidazol-2-yl)benzamide] results in decreased expression of C11ORF96 mRNA (PMID 27188386)
- [NOG protein co-treated with trichostatin A co-treated with dorsomorphin co-treated with 4-(5-benzo(1,3)dioxol-5-yl-4-pyridin-2-yl-1H-imidazol-2-yl)benzamide] results in increased expression of C11ORF96 mRNA (PMID 27188386)
- [NOG protein co-treated with Valproic Acid co-treated with dorsomorphin co-treated with 4-(5-benzo(1,3)dioxol-5-yl-4-pyridin-2-yl-1H-imidazol-2-yl)benzamide] results in increased expression of C11ORF96 mRNA (PMID 27188386)
- [NOG protein co-treated with Vorinostat co-treated with dorsomorphin co-treated with 4-(5-benzo(1,3)dioxol-5-yl-4-pyridin-2-yl-1H-imidazol-2-yl)benzamide] results in increased expression of C11ORF96 mRNA (PMID 27188386)
- [LDN 193189 co-treated with 4-(5-benzo(1,3)dioxol-5-yl-4-pyridin-2-yl-1H-imidazol-2-yl)benzamide co-treated with FGF2 protein] results in decreased expression of C11ORF98 protein (PMID 37664457)
- [NOG protein co-treated with entinostat co-treated with dorsomorphin co-treated with 4-(5-benzo(1,3)dioxol-5-yl-4-pyridin-2-yl-1H-imidazol-2-yl)benzamide] results in increased expression of C12ORF56 mRNA (PMID 27188386)
- [NOG protein co-treated with Panobinostat co-treated with dorsomorphin co-treated with 4-(5-benzo(1,3)dioxol-5-yl-4-pyridin-2-yl-1H-imidazol-2-yl)benzamide] results in increased expression of C12ORF56 mRNA (PMID 27188386)
- [NOG protein co-treated with trichostatin A co-treated with dorsomorphin co-treated with 4-(5-benzo(1,3)dioxol-5-yl-4-pyridin-2-yl-1H-imidazol-2-yl)benzamide] results in increased expression of C12ORF56 mRNA (PMID 27188386)
- [NOG protein co-treated with Valproic Acid co-treated with dorsomorphin co-treated with 4-(5-benzo(1,3)dioxol-5-yl-4-pyridin-2-yl-1H-imidazol-2-yl)benzamide] results in increased expression of C12ORF56 mRNA (PMID 27188386)
- [NOG protein co-treated with trichostatin A co-treated with dorsomorphin co-treated with 4-(5-benzo(1,3)dioxol-5-yl-4-pyridin-2-yl-1H-imidazol-2-yl)benzamide] results in decreased expression of C12ORF57 mRNA (PMID 27188386)
- [NOG protein co-treated with Valproic Acid co-treated with dorsomorphin co-treated with 4-(5-benzo(1,3)dioxol-5-yl-4-pyridin-2-yl-1H-imidazol-2-yl)benzamide] results in decreased expression of C12ORF57 mRNA (PMID 27188386)
- [NOG protein co-treated with trichostatin A co-treated with dorsomorphin co-treated with 4-(5-benzo(1,3)dioxol-5-yl-4-pyridin-2-yl-1H-imidazol-2-yl)benzamide] results in decreased expression of C12ORF60 mRNA (PMID 27188386)
- [NOG protein co-treated with Phenylmercuric Acetate co-treated with dorsomorphin co-treated with 4-(5-benzo(1,3)dioxol-5-yl-4-pyridin-2-yl-1H-imidazol-2-yl)benzamide] results in increased expression of C12ORF75 mRNA (PMID 27188386)
- [NOG protein co-treated with trichostatin A co-treated with dorsomorphin co-treated with 4-(5-benzo(1,3)dioxol-5-yl-4-pyridin-2-yl-1H-imidazol-2-yl)benzamide] results in decreased expression of C12ORF75 mRNA (PMID 27188386)
- [NOG protein co-treated with entinostat co-treated with dorsomorphin co-treated with 4-(5-benzo(1,3)dioxol-5-yl-4-pyridin-2-yl-1H-imidazol-2-yl)benzamide] results in decreased expression of C12ORF76 mRNA (PMID 27188386)
- [NOG protein co-treated with trichostatin A co-treated with dorsomorphin co-treated with 4-(5-benzo(1,3)dioxol-5-yl-4-pyridin-2-yl-1H-imidazol-2-yl)benzamide] results in decreased expression of C12ORF76 mRNA (PMID 27188386)
- [NOG protein co-treated with Valproic Acid co-treated with dorsomorphin co-treated with 4-(5-benzo(1,3)dioxol-5-yl-4-pyridin-2-yl-1H-imidazol-2-yl)benzamide] results in decreased expression of C12ORF76 mRNA (PMID 27188386)
- [NOG protein co-treated with entinostat co-treated with dorsomorphin co-treated with 4-(5-benzo(1,3)dioxol-5-yl-4-pyridin-2-yl-1H-imidazol-2-yl)benzamide] results in increased expression of C14ORF132 mRNA (PMID 27188386)
- [NOG protein co-treated with Phenylmercuric Acetate co-treated with dorsomorphin co-treated with 4-(5-benzo(1,3)dioxol-5-yl-4-pyridin-2-yl-1H-imidazol-2-yl)benzamide] results in decreased expression of C14ORF132 mRNA (PMID 27188386)
- [NOG protein co-treated with trichostatin A co-treated with dorsomorphin co-treated with 4-(5-benzo(1,3)dioxol-5-yl-4-pyridin-2-yl-1H-imidazol-2-yl)benzamide] results in increased expression of C14ORF132 mRNA (PMID 27188386)
- [NOG protein co-treated with Vorinostat co-treated with dorsomorphin co-treated with 4-(5-benzo(1,3)dioxol-5-yl-4-pyridin-2-yl-1H-imidazol-2-yl)benzamide] results in increased expression of C14ORF132 mRNA (PMID 27188386)
- [NOG protein co-treated with belinostat co-treated with dorsomorphin co-treated with 4-(5-benzo(1,3)dioxol-5-yl-4-pyridin-2-yl-1H-imidazol-2-yl)benzamide] results in decreased expression of C14ORF39 mRNA (PMID 27188386)
- [NOG protein co-treated with entinostat co-treated with dorsomorphin co-treated with 4-(5-benzo(1,3)dioxol-5-yl-4-pyridin-2-yl-1H-imidazol-2-yl)benzamide] results in decreased expression of C14ORF39 mRNA (PMID 27188386)
- [NOG protein co-treated with Panobinostat co-treated with dorsomorphin co-treated with 4-(5-benzo(1,3)dioxol-5-yl-4-pyridin-2-yl-1H-imidazol-2-yl)benzamide] results in decreased expression of C14ORF39 mRNA (PMID 27188386)
- [NOG protein co-treated with Valproic Acid co-treated with dorsomorphin co-treated with 4-(5-benzo(1,3)dioxol-5-yl-4-pyridin-2-yl-1H-imidazol-2-yl)benzamide] results in decreased expression of C14ORF39 mRNA (PMID 27188386)
- [NOG protein co-treated with Phenylmercuric Acetate co-treated with dorsomorphin co-treated with 4-(5-benzo(1,3)dioxol-5-yl-4-pyridin-2-yl-1H-imidazol-2-yl)benzamide] results in decreased expression of C14ORF93 mRNA (PMID 27188386)
- [NOG protein co-treated with trichostatin A co-treated with dorsomorphin co-treated with 4-(5-benzo(1,3)dioxol-5-yl-4-pyridin-2-yl-1H-imidazol-2-yl)benzamide] results in decreased expression of C15ORF61 mRNA (PMID 27188386)
- [NOG protein co-treated with Panobinostat co-treated with dorsomorphin co-treated with 4-(5-benzo(1,3)dioxol-5-yl-4-pyridin-2-yl-1H-imidazol-2-yl)benzamide] results in decreased expression of C16ORF87 mRNA (PMID 27188386)
- [NOG protein co-treated with Phenylmercuric Acetate co-treated with dorsomorphin co-treated with 4-(5-benzo(1,3)dioxol-5-yl-4-pyridin-2-yl-1H-imidazol-2-yl)benzamide] results in decreased expression of C16ORF87 mRNA (PMID 27188386)
- [NOG protein co-treated with trichostatin A co-treated with dorsomorphin co-treated with 4-(5-benzo(1,3)dioxol-5-yl-4-pyridin-2-yl-1H-imidazol-2-yl)benzamide] results in decreased expression of C16ORF87 mRNA (PMID 27188386)
- [NOG protein co-treated with Valproic Acid co-treated with dorsomorphin co-treated with 4-(5-benzo(1,3)dioxol-5-yl-4-pyridin-2-yl-1H-imidazol-2-yl)benzamide] results in decreased expression of C16ORF87 mRNA (PMID 27188386)
- [NOG protein co-treated with entinostat co-treated with dorsomorphin co-treated with 4-(5-benzo(1,3)dioxol-5-yl-4-pyridin-2-yl-1H-imidazol-2-yl)benzamide] results in increased expression of C16ORF89 mRNA (PMID 27188386)
- [NOG protein co-treated with trichostatin A co-treated with dorsomorphin co-treated with 4-(5-benzo(1,3)dioxol-5-yl-4-pyridin-2-yl-1H-imidazol-2-yl)benzamide] results in decreased expression of C17ORF100 mRNA (PMID 27188386)
- [NOG protein co-treated with Valproic Acid co-treated with dorsomorphin co-treated with 4-(5-benzo(1,3)dioxol-5-yl-4-pyridin-2-yl-1H-imidazol-2-yl)benzamide] results in decreased expression of C17ORF100 mRNA (PMID 27188386)
- [NOG protein co-treated with belinostat co-treated with dorsomorphin co-treated with 4-(5-benzo(1,3)dioxol-5-yl-4-pyridin-2-yl-1H-imidazol-2-yl)benzamide] results in increased expression of C19ORF33 mRNA (PMID 27188386)
- [NOG protein co-treated with entinostat co-treated with dorsomorphin co-treated with 4-(5-benzo(1,3)dioxol-5-yl-4-pyridin-2-yl-1H-imidazol-2-yl)benzamide] results in increased expression of C19ORF33 mRNA (PMID 27188386)
- [NOG protein co-treated with Panobinostat co-treated with dorsomorphin co-treated with 4-(5-benzo(1,3)dioxol-5-yl-4-pyridin-2-yl-1H-imidazol-2-yl)benzamide] results in increased expression of C19ORF33 mRNA (PMID 27188386)
- [NOG protein co-treated with Phenylmercuric Acetate co-treated with dorsomorphin co-treated with 4-(5-benzo(1,3)dioxol-5-yl-4-pyridin-2-yl-1H-imidazol-2-yl)benzamide] results in increased expression of C19ORF33 mRNA (PMID 27188386)
- [NOG protein co-treated with Phenylmercuric Acetate co-treated with dorsomorphin co-treated with 4-(5-benzo(1,3)dioxol-5-yl-4-pyridin-2-yl-1H-imidazol-2-yl)benzamide] results in increased expression of C19ORF47 mRNA (PMID 27188386)
- [NOG protein co-treated with Panobinostat co-treated with dorsomorphin co-treated with 4-(5-benzo(1,3)dioxol-5-yl-4-pyridin-2-yl-1H-imidazol-2-yl)benzamide] results in increased expression of C1GALT1 mRNA (PMID 27188386)
- [NOG protein co-treated with Phenylmercuric Acetate co-treated with dorsomorphin co-treated with 4-(5-benzo(1,3)dioxol-5-yl-4-pyridin-2-yl-1H-imidazol-2-yl)benzamide] results in increased expression of C1GALT1 mRNA (PMID 27188386)
- [NOG protein co-treated with Valproic Acid co-treated with dorsomorphin co-treated with 4-(5-benzo(1,3)dioxol-5-yl-4-pyridin-2-yl-1H-imidazol-2-yl)benzamide] results in increased expression of C1GALT1 mRNA (PMID 27188386)
- [NOG protein co-treated with Valproic Acid co-treated with dorsomorphin co-treated with 4-(5-benzo(1,3)dioxol-5-yl-4-pyridin-2-yl-1H-imidazol-2-yl)benzamide] results in decreased expression of C1GALT1C1 mRNA (PMID 27188386)
- [NOG protein co-treated with Phenylmercuric Acetate co-treated with dorsomorphin co-treated with 4-(5-benzo(1,3)dioxol-5-yl-4-pyridin-2-yl-1H-imidazol-2-yl)benzamide] results in decreased expression of C1ORF115 mRNA (PMID 27188386)
- [NOG protein co-treated with Phenylmercuric Acetate co-treated with dorsomorphin co-treated with 4-(5-benzo(1,3)dioxol-5-yl-4-pyridin-2-yl-1H-imidazol-2-yl)benzamide] results in decreased expression of C1ORF21 mRNA (PMID 27188386)
- [NOG protein co-treated with trichostatin A co-treated with dorsomorphin co-treated with 4-(5-benzo(1,3)dioxol-5-yl-4-pyridin-2-yl-1H-imidazol-2-yl)benzamide] results in decreased expression of C1ORF21 mRNA (PMID 27188386)
- [NOG protein co-treated with Valproic Acid co-treated with dorsomorphin co-treated with 4-(5-benzo(1,3)dioxol-5-yl-4-pyridin-2-yl-1H-imidazol-2-yl)benzamide] results in decreased expression of C1ORF21 mRNA (PMID 27188386)
- [NOG protein co-treated with mercuric bromide co-treated with dorsomorphin co-treated with 4-(5-benzo(1,3)dioxol-5-yl-4-pyridin-2-yl-1H-imidazol-2-yl)benzamide] results in increased expression of C1ORF210 mRNA (PMID 27188386)
- [NOG protein co-treated with Phenylmercuric Acetate co-treated with dorsomorphin co-treated with 4-(5-benzo(1,3)dioxol-5-yl-4-pyridin-2-yl-1H-imidazol-2-yl)benzamide] results in increased expression of C1ORF210 mRNA (PMID 27188386)
- [NOG protein co-treated with mercuric bromide co-treated with dorsomorphin co-treated with 4-(5-benzo(1,3)dioxol-5-yl-4-pyridin-2-yl-1H-imidazol-2-yl)benzamide] results in decreased expression of C1ORF226 mRNA (PMID 27188386)
- [NOG protein co-treated with Phenylmercuric Acetate co-treated with dorsomorphin co-treated with 4-(5-benzo(1,3)dioxol-5-yl-4-pyridin-2-yl-1H-imidazol-2-yl)benzamide] results in decreased expression of C1ORF226 mRNA (PMID 27188386)
- [NOG protein co-treated with trichostatin A co-treated with dorsomorphin co-treated with 4-(5-benzo(1,3)dioxol-5-yl-4-pyridin-2-yl-1H-imidazol-2-yl)benzamide] results in decreased expression of C1ORF226 mRNA (PMID 27188386)
- [NOG protein co-treated with Vorinostat co-treated with dorsomorphin co-treated with 4-(5-benzo(1,3)dioxol-5-yl-4-pyridin-2-yl-1H-imidazol-2-yl)benzamide] results in decreased expression of C1ORF226 mRNA (PMID 27188386)
- [NOG protein co-treated with entinostat co-treated with dorsomorphin co-treated with 4-(5-benzo(1,3)dioxol-5-yl-4-pyridin-2-yl-1H-imidazol-2-yl)benzamide] results in decreased expression of C1ORF53 mRNA (PMID 27188386)
- [NOG protein co-treated with Mercuric Chloride co-treated with dorsomorphin co-treated with 4-(5-benzo(1,3)dioxol-5-yl-4-pyridin-2-yl-1H-imidazol-2-yl)benzamide] results in increased expression of C1ORF53 mRNA (PMID 27188386)
- [NOG protein co-treated with Panobinostat co-treated with dorsomorphin co-treated with 4-(5-benzo(1,3)dioxol-5-yl-4-pyridin-2-yl-1H-imidazol-2-yl)benzamide] results in decreased expression of C1ORF53 mRNA (PMID 27188386)
- [NOG protein co-treated with trichostatin A co-treated with dorsomorphin co-treated with 4-(5-benzo(1,3)dioxol-5-yl-4-pyridin-2-yl-1H-imidazol-2-yl)benzamide] results in decreased expression of C1ORF53 mRNA (PMID 27188386)
- [NOG protein co-treated with Valproic Acid co-treated with dorsomorphin co-treated with 4-(5-benzo(1,3)dioxol-5-yl-4-pyridin-2-yl-1H-imidazol-2-yl)benzamide] results in decreased expression of C1ORF53 mRNA (PMID 27188386)
- [NOG protein co-treated with Valproic Acid co-treated with dorsomorphin co-treated with 4-(5-benzo(1,3)dioxol-5-yl-4-pyridin-2-yl-1H-imidazol-2-yl)benzamide] results in decreased expression of C1ORF54 mRNA (PMID 27188386)
- [NOG protein co-treated with Valproic Acid co-treated with dorsomorphin co-treated with 4-(5-benzo(1,3)dioxol-5-yl-4-pyridin-2-yl-1H-imidazol-2-yl)benzamide] results in decreased expression of C1ORF56 mRNA (PMID 27188386)
- [NOG protein co-treated with entinostat co-treated with dorsomorphin co-treated with 4-(5-benzo(1,3)dioxol-5-yl-4-pyridin-2-yl-1H-imidazol-2-yl)benzamide] results in increased expression of C1ORF94 mRNA (PMID 27188386)
- [NOG protein co-treated with Phenylmercuric Acetate co-treated with dorsomorphin co-treated with 4-(5-benzo(1,3)dioxol-5-yl-4-pyridin-2-yl-1H-imidazol-2-yl)benzamide] results in increased expression of C1ORF94 mRNA (PMID 27188386)
- [LDN 193189 co-treated with 4-(5-benzo(1,3)dioxol-5-yl-4-pyridin-2-yl-1H-imidazol-2-yl)benzamide co-treated with FGF2 protein] results in decreased expression of C1QBP protein (PMID 37664457)
- [NOG protein co-treated with Valproic Acid co-treated with dorsomorphin co-treated with 4-(5-benzo(1,3)dioxol-5-yl-4-pyridin-2-yl-1H-imidazol-2-yl)benzamide] results in decreased expression of C1QTNF12 mRNA (PMID 27188386)
- [NOG protein co-treated with entinostat co-treated with dorsomorphin co-treated with 4-(5-benzo(1,3)dioxol-5-yl-4-pyridin-2-yl-1H-imidazol-2-yl)benzamide] results in increased expression of C1QTNF2 mRNA (PMID 27188386)
- [NOG protein co-treated with Panobinostat co-treated with dorsomorphin co-treated with 4-(5-benzo(1,3)dioxol-5-yl-4-pyridin-2-yl-1H-imidazol-2-yl)benzamide] results in decreased expression of C1QTNF4 mRNA (PMID 27188386)
- [NOG protein co-treated with Phenylmercuric Acetate co-treated with dorsomorphin co-treated with 4-(5-benzo(1,3)dioxol-5-yl-4-pyridin-2-yl-1H-imidazol-2-yl)benzamide] results in decreased expression of C1QTNF4 mRNA (PMID 27188386)
- [NOG protein co-treated with trichostatin A co-treated with dorsomorphin co-treated with 4-(5-benzo(1,3)dioxol-5-yl-4-pyridin-2-yl-1H-imidazol-2-yl)benzamide] results in decreased expression of C1QTNF4 mRNA (PMID 27188386)
- [NOG protein co-treated with Valproic Acid co-treated with dorsomorphin co-treated with 4-(5-benzo(1,3)dioxol-5-yl-4-pyridin-2-yl-1H-imidazol-2-yl)benzamide] results in decreased expression of C1QTNF4 mRNA (PMID 27188386)
- [NOG protein co-treated with mercuric bromide co-treated with dorsomorphin co-treated with 4-(5-benzo(1,3)dioxol-5-yl-4-pyridin-2-yl-1H-imidazol-2-yl)benzamide] results in increased expression of C1S mRNA (PMID 27188386)
- [NOG protein co-treated with p-Chloromercuribenzoic Acid co-treated with dorsomorphin co-treated with 4-(5-benzo(1,3)dioxol-5-yl-4-pyridin-2-yl-1H-imidazol-2-yl)benzamide] results in increased expression of C1S mRNA (PMID 27188386)
- [NOG protein co-treated with Phenylmercuric Acetate co-treated with dorsomorphin co-treated with 4-(5-benzo(1,3)dioxol-5-yl-4-pyridin-2-yl-1H-imidazol-2-yl)benzamide] results in increased expression of C1S mRNA (PMID 27188386)
- [NOG protein co-treated with entinostat co-treated with dorsomorphin co-treated with 4-(5-benzo(1,3)dioxol-5-yl-4-pyridin-2-yl-1H-imidazol-2-yl)benzamide] results in decreased expression of C21ORF58 mRNA (PMID 27188386)
- [NOG protein co-treated with Valproic Acid co-treated with dorsomorphin co-treated with 4-(5-benzo(1,3)dioxol-5-yl-4-pyridin-2-yl-1H-imidazol-2-yl)benzamide] results in decreased expression of C21ORF58 mRNA (PMID 27188386)
- [NOG protein co-treated with p-Chloromercuribenzoic Acid co-treated with dorsomorphin co-treated with 4-(5-benzo(1,3)dioxol-5-yl-4-pyridin-2-yl-1H-imidazol-2-yl)benzamide] results in decreased expression of C22ORF39 mRNA (PMID 27188386)
- [NOG protein co-treated with Phenylmercuric Acetate co-treated with dorsomorphin co-treated with 4-(5-benzo(1,3)dioxol-5-yl-4-pyridin-2-yl-1H-imidazol-2-yl)benzamide] results in decreased expression of C22ORF39 mRNA (PMID 27188386)
- [NOG protein co-treated with trichostatin A co-treated with dorsomorphin co-treated with 4-(5-benzo(1,3)dioxol-5-yl-4-pyridin-2-yl-1H-imidazol-2-yl)benzamide] results in decreased expression of C22ORF39 mRNA (PMID 27188386)
- [NOG protein co-treated with Valproic Acid co-treated with dorsomorphin co-treated with 4-(5-benzo(1,3)dioxol-5-yl-4-pyridin-2-yl-1H-imidazol-2-yl)benzamide] results in decreased expression of C22ORF39 mRNA (PMID 27188386)
- [NOG protein co-treated with Panobinostat co-treated with dorsomorphin co-treated with 4-(5-benzo(1,3)dioxol-5-yl-4-pyridin-2-yl-1H-imidazol-2-yl)benzamide] results in decreased expression of C2CD2 mRNA (PMID 27188386)
- [NOG protein co-treated with Phenylmercuric Acetate co-treated with dorsomorphin co-treated with 4-(5-benzo(1,3)dioxol-5-yl-4-pyridin-2-yl-1H-imidazol-2-yl)benzamide] results in decreased expression of C2CD2 mRNA (PMID 27188386)
- [NOG protein co-treated with trichostatin A co-treated with dorsomorphin co-treated with 4-(5-benzo(1,3)dioxol-5-yl-4-pyridin-2-yl-1H-imidazol-2-yl)benzamide] results in decreased expression of C2CD2 mRNA (PMID 27188386)
- [NOG protein co-treated with Valproic Acid co-treated with dorsomorphin co-treated with 4-(5-benzo(1,3)dioxol-5-yl-4-pyridin-2-yl-1H-imidazol-2-yl)benzamide] results in decreased expression of C2CD2 mRNA (PMID 27188386)
- [NOG protein co-treated with Phenylmercuric Acetate co-treated with dorsomorphin co-treated with 4-(5-benzo(1,3)dioxol-5-yl-4-pyridin-2-yl-1H-imidazol-2-yl)benzamide] results in decreased expression of C2CD4C mRNA (PMID 27188386)
- [NOG protein co-treated with Phenylmercuric Acetate co-treated with dorsomorphin co-treated with 4-(5-benzo(1,3)dioxol-5-yl-4-pyridin-2-yl-1H-imidazol-2-yl)benzamide] results in decreased expression of C2ORF15 mRNA (PMID 27188386)
- [NOG protein co-treated with entinostat co-treated with dorsomorphin co-treated with 4-(5-benzo(1,3)dioxol-5-yl-4-pyridin-2-yl-1H-imidazol-2-yl)benzamide] results in decreased expression of C2ORF49 mRNA (PMID 27188386)
- [NOG protein co-treated with Phenylmercuric Acetate co-treated with dorsomorphin co-treated with 4-(5-benzo(1,3)dioxol-5-yl-4-pyridin-2-yl-1H-imidazol-2-yl)benzamide] results in decreased expression of C2ORF49 mRNA (PMID 27188386)
- [NOG protein co-treated with Valproic Acid co-treated with dorsomorphin co-treated with 4-(5-benzo(1,3)dioxol-5-yl-4-pyridin-2-yl-1H-imidazol-2-yl)benzamide] results in increased expression of C2ORF49 mRNA (PMID 27188386)
- [NOG protein co-treated with entinostat co-treated with dorsomorphin co-treated with 4-(5-benzo(1,3)dioxol-5-yl-4-pyridin-2-yl-1H-imidazol-2-yl)benzamide] results in decreased expression of C2ORF68 mRNA (PMID 27188386)
- [NOG protein co-treated with mercuric bromide co-treated with dorsomorphin co-treated with 4-(5-benzo(1,3)dioxol-5-yl-4-pyridin-2-yl-1H-imidazol-2-yl)benzamide] results in decreased expression of C2ORF68 mRNA (PMID 27188386)
- [NOG protein co-treated with Panobinostat co-treated with dorsomorphin co-treated with 4-(5-benzo(1,3)dioxol-5-yl-4-pyridin-2-yl-1H-imidazol-2-yl)benzamide] results in decreased expression of C2ORF68 mRNA (PMID 27188386)
- [NOG protein co-treated with p-Chloromercuribenzoic Acid co-treated with dorsomorphin co-treated with 4-(5-benzo(1,3)dioxol-5-yl-4-pyridin-2-yl-1H-imidazol-2-yl)benzamide] results in decreased expression of C2ORF68 mRNA (PMID 27188386)
- [NOG protein co-treated with Phenylmercuric Acetate co-treated with dorsomorphin co-treated with 4-(5-benzo(1,3)dioxol-5-yl-4-pyridin-2-yl-1H-imidazol-2-yl)benzamide] results in decreased expression of C2ORF68 mRNA (PMID 27188386)
- [NOG protein co-treated with trichostatin A co-treated with dorsomorphin co-treated with 4-(5-benzo(1,3)dioxol-5-yl-4-pyridin-2-yl-1H-imidazol-2-yl)benzamide] results in decreased expression of C2ORF68 mRNA (PMID 27188386)
- [NOG protein co-treated with Valproic Acid co-treated with dorsomorphin co-treated with 4-(5-benzo(1,3)dioxol-5-yl-4-pyridin-2-yl-1H-imidazol-2-yl)benzamide] results in decreased expression of C2ORF68 mRNA (PMID 27188386)
- [NOG protein co-treated with Phenylmercuric Acetate co-treated with dorsomorphin co-treated with 4-(5-benzo(1,3)dioxol-5-yl-4-pyridin-2-yl-1H-imidazol-2-yl)benzamide] results in decreased expression of C2ORF80 mRNA (PMID 27188386)
- [NOG protein co-treated with Valproic Acid co-treated with dorsomorphin co-treated with 4-(5-benzo(1,3)dioxol-5-yl-4-pyridin-2-yl-1H-imidazol-2-yl)benzamide] results in increased expression of C2ORF80 mRNA (PMID 27188386)
- [NOG protein co-treated with Valproic Acid co-treated with dorsomorphin co-treated with 4-(5-benzo(1,3)dioxol-5-yl-4-pyridin-2-yl-1H-imidazol-2-yl)benzamide] results in decreased expression of C2ORF92 mRNA (PMID 27188386)
- [NOG protein co-treated with entinostat co-treated with dorsomorphin co-treated with 4-(5-benzo(1,3)dioxol-5-yl-4-pyridin-2-yl-1H-imidazol-2-yl)benzamide] results in increased expression of C3 mRNA (PMID 27188386)
- [NOG protein co-treated with Panobinostat co-treated with dorsomorphin co-treated with 4-(5-benzo(1,3)dioxol-5-yl-4-pyridin-2-yl-1H-imidazol-2-yl)benzamide] results in decreased expression of C3ORF33 mRNA (PMID 27188386)
- [NOG protein co-treated with trichostatin A co-treated with dorsomorphin co-treated with 4-(5-benzo(1,3)dioxol-5-yl-4-pyridin-2-yl-1H-imidazol-2-yl)benzamide] results in decreased expression of C3ORF38 mRNA (PMID 27188386)
- [NOG protein co-treated with Valproic Acid co-treated with dorsomorphin co-treated with 4-(5-benzo(1,3)dioxol-5-yl-4-pyridin-2-yl-1H-imidazol-2-yl)benzamide] results in decreased expression of C3ORF38 mRNA (PMID 27188386)
- [NOG protein co-treated with entinostat co-treated with dorsomorphin co-treated with 4-(5-benzo(1,3)dioxol-5-yl-4-pyridin-2-yl-1H-imidazol-2-yl)benzamide] results in increased expression of C3ORF52 mRNA (PMID 27188386)
- [NOG protein co-treated with Panobinostat co-treated with dorsomorphin co-treated with 4-(5-benzo(1,3)dioxol-5-yl-4-pyridin-2-yl-1H-imidazol-2-yl)benzamide] results in increased expression of C3ORF52 mRNA (PMID 27188386)
- [NOG protein co-treated with trichostatin A co-treated with dorsomorphin co-treated with 4-(5-benzo(1,3)dioxol-5-yl-4-pyridin-2-yl-1H-imidazol-2-yl)benzamide] results in increased expression of C3ORF52 mRNA (PMID 27188386)
- [NOG protein co-treated with Valproic Acid co-treated with dorsomorphin co-treated with 4-(5-benzo(1,3)dioxol-5-yl-4-pyridin-2-yl-1H-imidazol-2-yl)benzamide] results in increased expression of C3ORF52 mRNA (PMID 27188386)
- [NOG protein co-treated with Vorinostat co-treated with dorsomorphin co-treated with 4-(5-benzo(1,3)dioxol-5-yl-4-pyridin-2-yl-1H-imidazol-2-yl)benzamide] results in increased expression of C3ORF52 mRNA (PMID 27188386)
- [NOG protein co-treated with mercuric bromide co-treated with dorsomorphin co-treated with 4-(5-benzo(1,3)dioxol-5-yl-4-pyridin-2-yl-1H-imidazol-2-yl)benzamide] results in decreased expression of C3ORF70 mRNA (PMID 27188386)
- [NOG protein co-treated with p-Chloromercuribenzoic Acid co-treated with dorsomorphin co-treated with 4-(5-benzo(1,3)dioxol-5-yl-4-pyridin-2-yl-1H-imidazol-2-yl)benzamide] results in decreased expression of C3ORF70 mRNA (PMID 27188386)
- [NOG protein co-treated with Phenylmercuric Acetate co-treated with dorsomorphin co-treated with 4-(5-benzo(1,3)dioxol-5-yl-4-pyridin-2-yl-1H-imidazol-2-yl)benzamide] results in decreased expression of C3ORF70 mRNA (PMID 27188386)
- [NOG protein co-treated with Valproic Acid co-treated with dorsomorphin co-treated with 4-(5-benzo(1,3)dioxol-5-yl-4-pyridin-2-yl-1H-imidazol-2-yl)benzamide] results in increased expression of C3ORF70 mRNA (PMID 27188386)
- [NOG protein co-treated with Valproic Acid co-treated with dorsomorphin co-treated with 4-(5-benzo(1,3)dioxol-5-yl-4-pyridin-2-yl-1H-imidazol-2-yl)benzamide] results in increased expression of C4ORF33 mRNA (PMID 27188386)
- [NOG protein co-treated with entinostat co-treated with dorsomorphin co-treated with 4-(5-benzo(1,3)dioxol-5-yl-4-pyridin-2-yl-1H-imidazol-2-yl)benzamide] results in decreased expression of C5 mRNA (PMID 27188386)
- [NOG protein co-treated with entinostat co-treated with dorsomorphin co-treated with 4-(5-benzo(1,3)dioxol-5-yl-4-pyridin-2-yl-1H-imidazol-2-yl)benzamide] results in decreased expression of C5ORF24 mRNA (PMID 27188386)
- [NOG protein co-treated with trichostatin A co-treated with dorsomorphin co-treated with 4-(5-benzo(1,3)dioxol-5-yl-4-pyridin-2-yl-1H-imidazol-2-yl)benzamide] results in decreased expression of C5ORF24 mRNA (PMID 27188386)
- [NOG protein co-treated with Valproic Acid co-treated with dorsomorphin co-treated with 4-(5-benzo(1,3)dioxol-5-yl-4-pyridin-2-yl-1H-imidazol-2-yl)benzamide] results in decreased expression of C5ORF24 mRNA (PMID 27188386)
- [NOG protein co-treated with Valproic Acid co-treated with dorsomorphin co-treated with 4-(5-benzo(1,3)dioxol-5-yl-4-pyridin-2-yl-1H-imidazol-2-yl)benzamide] results in increased expression of C5ORF63 mRNA (PMID 27188386)
- [NOG protein co-treated with entinostat co-treated with dorsomorphin co-treated with 4-(5-benzo(1,3)dioxol-5-yl-4-pyridin-2-yl-1H-imidazol-2-yl)benzamide] results in increased expression of C6ORF132 mRNA (PMID 27188386)
- [NOG protein co-treated with Panobinostat co-treated with dorsomorphin co-treated with 4-(5-benzo(1,3)dioxol-5-yl-4-pyridin-2-yl-1H-imidazol-2-yl)benzamide] results in decreased expression of C6ORF141 mRNA (PMID 27188386)
- [NOG protein co-treated with Phenylmercuric Acetate co-treated with dorsomorphin co-treated with 4-(5-benzo(1,3)dioxol-5-yl-4-pyridin-2-yl-1H-imidazol-2-yl)benzamide] results in decreased expression of C6ORF141 mRNA (PMID 27188386)
- [NOG protein co-treated with trichostatin A co-treated with dorsomorphin co-treated with 4-(5-benzo(1,3)dioxol-5-yl-4-pyridin-2-yl-1H-imidazol-2-yl)benzamide] results in decreased expression of C6ORF141 mRNA (PMID 27188386)
- [NOG protein co-treated with Valproic Acid co-treated with dorsomorphin co-treated with 4-(5-benzo(1,3)dioxol-5-yl-4-pyridin-2-yl-1H-imidazol-2-yl)benzamide] results in decreased expression of C6ORF141 mRNA (PMID 27188386)
- [NOG protein co-treated with belinostat co-treated with dorsomorphin co-treated with 4-(5-benzo(1,3)dioxol-5-yl-4-pyridin-2-yl-1H-imidazol-2-yl)benzamide] results in increased expression of C8ORF34 mRNA (PMID 27188386)
- [NOG protein co-treated with entinostat co-treated with dorsomorphin co-treated with 4-(5-benzo(1,3)dioxol-5-yl-4-pyridin-2-yl-1H-imidazol-2-yl)benzamide] results in increased expression of C8ORF34 mRNA (PMID 27188386)
- [NOG protein co-treated with Panobinostat co-treated with dorsomorphin co-treated with 4-(5-benzo(1,3)dioxol-5-yl-4-pyridin-2-yl-1H-imidazol-2-yl)benzamide] results in increased expression of C8ORF34 mRNA (PMID 27188386)
- [NOG protein co-treated with trichostatin A co-treated with dorsomorphin co-treated with 4-(5-benzo(1,3)dioxol-5-yl-4-pyridin-2-yl-1H-imidazol-2-yl)benzamide] results in increased expression of C8ORF34 mRNA (PMID 27188386)
- [NOG protein co-treated with Valproic Acid co-treated with dorsomorphin co-treated with 4-(5-benzo(1,3)dioxol-5-yl-4-pyridin-2-yl-1H-imidazol-2-yl)benzamide] results in increased expression of C8ORF34 mRNA (PMID 27188386)
- [NOG protein co-treated with Vorinostat co-treated with dorsomorphin co-treated with 4-(5-benzo(1,3)dioxol-5-yl-4-pyridin-2-yl-1H-imidazol-2-yl)benzamide] results in increased expression of C8ORF34 mRNA (PMID 27188386)
- [NOG protein co-treated with belinostat co-treated with dorsomorphin co-treated with 4-(5-benzo(1,3)dioxol-5-yl-4-pyridin-2-yl-1H-imidazol-2-yl)benzamide] results in increased expression of C8ORF34-AS1 mRNA (PMID 27188386)
- [NOG protein co-treated with entinostat co-treated with dorsomorphin co-treated with 4-(5-benzo(1,3)dioxol-5-yl-4-pyridin-2-yl-1H-imidazol-2-yl)benzamide] results in increased expression of C8ORF34-AS1 mRNA (PMID 27188386)
- [NOG protein co-treated with Panobinostat co-treated with dorsomorphin co-treated with 4-(5-benzo(1,3)dioxol-5-yl-4-pyridin-2-yl-1H-imidazol-2-yl)benzamide] results in increased expression of C8ORF34-AS1 mRNA (PMID 27188386)
- [NOG protein co-treated with Phenylmercuric Acetate co-treated with dorsomorphin co-treated with 4-(5-benzo(1,3)dioxol-5-yl-4-pyridin-2-yl-1H-imidazol-2-yl)benzamide] results in decreased expression of C8ORF34-AS1 mRNA (PMID 27188386)
- [NOG protein co-treated with trichostatin A co-treated with dorsomorphin co-treated with 4-(5-benzo(1,3)dioxol-5-yl-4-pyridin-2-yl-1H-imidazol-2-yl)benzamide] results in increased expression of C8ORF34-AS1 mRNA (PMID 27188386)
